Organism: Arabidopsis thaliana
Source: ATRM (Arabidopsis Transcriptional Regulatory Map)

Activated targets (2):
- TCL1 (AT2G30432), Homeodomain-like superfamily protein: PMID 20622149
- TRY (AT5G53200), Homeodomain-like superfamily protein: PMID 20622149

Regulon: SPL9 regulon
Regulator gene: AT2G42200, squamosa promoter binding protein-like 9
